LSB5 (SGD:S000000539)
GO-CAM causal activity model. Organism: Saccharomyces cerevisiae S288C.

Annotated activities:
- LSB5 acts in actin cortical patch localization [PMID 12388763]
- LSB5 acts in actin filament organization [PMID 10512884]
- LSB5 has no recorded molecular function [GO_REF:0000015]
- LSB5 acts in endocytosis [PMID 12388763]
- LSB5 acts in actin cytoskeleton organization [PMID 12388763]
Other statements:
- LSB5 (located in actin cortical patch) [PMID 15651983]
- LSB5 (located in cell cortex) [PMID 15651983]
- LSB5 (located in cytoplasm) [PMID 18298676]
- LSB5 (located in cytosol) [PMID 26928762]